Organism: Homo sapiens
Source: UniProt location, location

Members (5431):
ONECUT3, OOEP, ORC1, ORC2, ORC3, ORC4, ORC5, ORC6, OSGEP, OSR1, OSR2, OTP, OTUD3, OTUD4, OTUD5, OTUD7A, OTUD7B, OTX1, OTX2, OVOL1, OVOL2, OVOL3, P2RX6, PA2G4, PABIR1, PABPC1, PABPN1, PADI4, PADI6, PAF1, PAGE4, PAGR1, PAK1, PAK1IP1, PAK2, PAK5, PAK6, PALB2, PAN2, PAN3, PANK1, PANK2, PANO1, PAPOLA, PAPOLB, PAPOLG, PARG, PARK7, PARL, PARN
PARP1, PARP10, PARP11, PARP12, PARP14, PARP15, PARP2, PARP3, PARP4, PARP9, PARPBP, PASD1, PASK, PATL1, PATL2, PATZ1, PAWR, PAX1, PAX2, PAX3, PAX4, PAX5, PAX6, PAX7, PAX8, PAX9, PAXBP1, PAXX, PBOV1, PBRM1, PBX1, PBX2, PBX3, PBX4, PBXIP1, PCBD1, PCBP1, PCBP2, PCF11, PCGF1, PCGF2, PCGF3, PCGF5, PCGF6, PCID2, PCIF1, PCLAF, PCNA, PCNP, PCYT1A
PDC, PDCD11, PDCD2, PDCD4, PDCD6, PDCD7, PDGFC, PDIK1L, PDLIM2, PDLIM4, PDPK1, PDS5A, PDS5B, PDX1, PDZD2, PDZD7, PEG10, PEG3, PELP1, PER1, PER2, PER3, PERM1, PES1, PFDN2, PFDN4, PFDN5, PFN3, PGBD3, PGBD5, PGR, PHACTR1, PHAX, PHB1, PHB2, PHC1, PHC2, PHC3, PHF1, PHF10, PHF11, PHF12, PHF13, PHF14, PHF19, PHF2, PHF20, PHF20L1, PHF21A, PHF23
PHF5A, PHF6, PHF7, PHF8, PHIP, PHLDA1, PHLPP1, PHLPP2, PHOX2A, PHOX2B, PIAS1, PIAS2, PIAS3, PIAS4, PICALM, PIDD1, PIF1, PIH1D1, PIK3C2A, PIK3C2B, PIK3CB, PIK3R5, PIM1, PIMREG, PIN1, PIN4, PINX1, PIP4K2A, PIP4K2B, PIP5K1A, PIR, PITPNA, PITX1, PITX2, PITX3, PIWIL4, PKDREJ, PKHD1, PKM, PKN1, PKN2, PKN3, PKNOX1, PKNOX2, PKP1, PKP2, PKP3, PLAA, PLAAT1, PLAG1
PLAGL1, PLAGL2, PLCB3, PLCD4, PLCXD2, PLCZ1, PLD4, PLEKHA1, PLEKHA2, PLEKHF1, PLEKHG4B, PLEKHO1, PLK1, PLK3, PLK4, PLK5, PLRG1, PLSCR1, PLSCR2, PLSCR3, PLSCR4, PLTP, PMF1, PML, PMS1, PMS2, PNCK, PNKP, PNMA1, PNMA2, PNMA3, PNMA5, PNO1, PNRC1, PNRC2, POGK, POGZ, POLA1, POLA2, POLB, POLD1, POLD2, POLD3, POLD4, POLDIP2, POLDIP3, POLE, POLE2, POLE3, POLE4
POLGARF, POLH, POLI, POLK, POLL, POLM, POLN, POLQ, POLR1A, POLR1B, POLR1C, POLR1D, POLR1E, POLR1F, POLR1G, POLR1H, POLR2A, POLR2B, POLR2C, POLR2D, POLR2E, POLR2F, POLR2G, POLR2H, POLR2I, POLR2J, POLR2J2, POLR2J3, POLR2K, POLR2L, POLR2M, POLR3A, POLR3B, POLR3C, POLR3D, POLR3E, POLR3F, POLR3G, POLR3GL, POLR3H, POLR3K, POM121, POM121B, POM121C, POMP, POP1, POP4, POP5, POP7, POT1
POU1F1, POU2AF1, POU2AF2, POU2AF3, POU2F1, POU2F2, POU2F3, POU3F1, POU3F2, POU3F3, POU3F4, POU4F1, POU4F2, POU4F3, POU5F1, POU5F1B, POU5F2, POU6F1, POU6F2, PPAN, PPARA, PPARD, PPARG, PPARGC1A, PPARGC1B, PPHLN1, PPIA, PPID, PPIE, PPIL1, PPIL2, PPIL4, PPM1A, PPM1D, PPM1E, PPM1H, PPM1M, PPP1CA, PPP1CB, PPP1CC, PPP1R10, PPP1R13B, PPP1R13L, PPP1R16B, PPP1R26, PPP1R7, PPP1R8, PPP1R9B, PPP2CA, PPP2CB
PPP2R1A, PPP2R3B, PPP2R3C, PPP2R5A, PPP2R5C, PPP2R5D, PPP4C, PPP4R2, PPP4R3A, PPP4R3B, PPP5C, PPP6R3, PPRC1, PPWD1, PQBP1, PRAC1, PRAC2, PRAG1, PRAME, PRC1, PRCC, PRDM1, PRDM10, PRDM11, PRDM12, PRDM13, PRDM14, PRDM15, PRDM16, PRDM2, PRDM4, PRDM5, PRDM6, PRDM7, PRDM8, PRDM9, PREB, PREPL, PRIMPOL, PRKAA1, PRKAA2, PRKACA, PRKACB, PRKCA, PRKCB, PRKCD, PRKCE, PRKCI, PRKD2, PRKDC
PRKN, PRKRIP1, PRKX, PRM1, PRM2, PRM3, PRMT1, PRMT2, PRMT3, PRMT5, PRMT6, PRMT7, PROP1, PROX1, PROX2, PRP4K, PRPF19, PRPF3, PRPF31, PRPF38A, PRPF38B, PRPF39, PRPF4, PRPF6, PRPF8, PRR11, PRR12, PRR13, PRR14, PRR19, PRR7, PRRC2A, PRRX1, PRRX2, PRUNE1, PRX, PSIP1, PSMA1, PSMA2, PSMA3, PSMA4, PSMA5, PSMA6, PSMA7, PSMA8, PSMB1, PSMB10, PSMB11, PSMB2, PSMB3
PSMB4, PSMB5, PSMB6, PSMB7, PSMB8, PSMB9, PSMC1, PSMC3, PSMC3IP, PSMC4, PSMC5, PSMC6, PSMD10, PSMD11, PSME3, PSME3IP1, PSME4, PSMG2, PSPC1, PTBP1, PTBP2, PTEN, PTF1A, PTHLH, PTK2, PTK2B, PTK6, PTMA, PTOV1, PTP4A1, PTPA, PTPN11, PTPN13, PTPN14, PTPN18, PTPN20, PTPN23, PTPN6, PTTG1, PTTG1IP, PTTG2, PTTG3P, PUF60, PUM3, PURA, PURB, PURG, PUS1, PUS10, PUS3
PUS7, PWP1, PWP2, PWWP2A, PWWP3A, PYCARD, PYDC2, PYGO1, PYGO2, PYHIN1, PYM1, PYROXD1, QKI, QRICH1, QRICH2, R3HDM2, R3HDM4, RAB28, RAB34, RAB3IP, RAB6C, RAC1, RACGAP1, RACK1, RAD1, RAD17, RAD18, RAD21, RAD21L1, RAD23A, RAD23B, RAD50, RAD51, RAD51AP1, RAD51B, RAD51C, RAD51D, RAD52, RAD54B, RAD54L, RAD54L2, RAD9A, RAE1, RAF1, RAG1, RAG2, RAI1, RAI14, RALBP1, RALGAPA1
RALGDS, RALY, RAMAC, RAMACL, RAN, RANBP10, RANBP17, RANBP2, RANBP3, RANBP3L, RANBP6, RANBP9, RANGAP1, RANGRF, RAP1GDS1, RAPGEF5, RARA, RARB, RARG, RASD1, RASL10A, RASL11A, RASSF1, RASSF2, RAVER1, RAVER2, RAX, RAX2, RB1, RB1CC1, RBAK, RBBP4, RBBP5, RBBP6, RBBP7, RBBP8, RBFOX1, RBFOX2, RBFOX3, RBIS, RBKS, RBL1, RBL2, RBM10, RBM11, RBM12, RBM14, RBM15, RBM15B, RBM17
RBM19, RBM20, RBM22, RBM23, RBM24, RBM28, RBM3, RBM33, RBM34, RBM38, RBM4, RBM42, RBM45, RBM47, RBM4B, RBM5, RBM6, RBM7, RBM8A, RBMS1, RBMS2, RBMX, RBMX2, RBMXL1, RBMXL2, RBMY1A1, RBMY1B, RBMY1C, RBMY1D, RBMY1E, RBMY1F, RBPJ, RBPJL, RBPMS, RBPMS2, RBX1, RCBTB1, RCC1, RCC2, RCHY1, RCL1, RCOR1, RCOR2, RCOR3, RD3, RDM1, REC8, RECQL, RECQL4, RECQL5
REL, RELA, RELB, REPIN1, RERE, RESF1, REST, REV1, REV3L, REXO1, REXO1L1P, REXO2, REXO4, RFC1, RFC2, RFC3, RFC4, RFC5, RFPL1, RFPL3, RFPL4A, RFWD3, RFX1, RFX2, RFX3, RFX4, RFX5, RFX6, RFX7, RFX8, RFXANK, RFXAP, RGCC, RGS10, RGS12, RGS14, RGS17, RGS2, RGS20, RGS22, RGS3, RGS6, RGS7BP, RGS8, RHNO1, RHOA, RHOB, RHOXF1, RHOXF2, RHOXF2B
RIDA, RIF1, RING1, RIOX1, RIOX2, RIPK3, RIPPLY1, RIPPLY2, RIPPLY3, RIT2, RITA1, RLF, RLIM, RMDN3, RMI1, RMI2, RMND5A, RNASEH2A, RNASEH2B, RNASEH2C, RNF10, RNF11, RNF111, RNF112, RNF113A, RNF114, RNF115, RNF126, RNF14, RNF146, RNF151, RNF168, RNF169, RNF17, RNF187, RNF2, RNF20, RNF212, RNF220, RNF34, RNF38, RNF4, RNF40, RNF6, RNF7, RNF8, RNGTT, RNH1, RNMT, RNPC3
RNPS1, ROCK2, RORA, RORB, RORC, RP9, RPA1, RPA2, RPA3, RPA4, RPAIN, RPAP1, RPAP2, RPF1, RPF2, RPL11, RPL23A, RPL3, RPL5, RPLP0, RPP14, RPP21, RPP25, RPP25L, RPP30, RPP38, RPP40, RPRD1A, RPRD1B, RPS10, RPS11, RPS12, RPS13, RPS14, RPS15A, RPS16, RPS17, RPS19, RPS19BP1, RPS2, RPS23, RPS24, RPS27, RPS27A, RPS28, RPS3, RPS3A, RPS4X, RPS5, RPS6
RPS6KA1, RPS6KA2, RPS6KA3, RPS6KA4, RPS6KA5, RPS6KA6, RPS6KB2, RPS7, RPS8, RPS9, RPSA, RPSA2, RPUSD4, RRAGA, RRAGC, RRAGD, RRM2, RRM2B, RRN3, RRP1, RRP12, RRP1B, RRP36, RRP7A, RRP8, RRP9, RRS1, RSBN1, RSBN1L, RSC1A1, RSF1, RSL1D1, RSL24D1, RSPO1, RSRC1, RSRP1, RTCA, RTCB, RTEL1, RTF1, RTL3, RTRAF, RUFY2, RUNX1, RUNX1T1, RUNX2, RUNX3, RUSC1, RUVBL1, RUVBL2
RWDD3, RXRA, RXRB, RXRG, RYBP, RYK, S100A11, S100A16, S100A4, S100B, S100P, S100PBP, SAAL1, SAE1, SAFB, SAFB2, SAGE1, SALL1, SALL2, SALL3, SALL4, SAMD1, SAMD11, SAMD4B, SAMD7, SAMHD1, SAMSN1, SAP130, SAP18, SAP25, SAP30, SAP30BP, SAP30L, SAPCD2, SARNP, SARS1, SART1, SART3, SATB1, SAV1, SBDS, SBNO1, SCAF1, SCAF11, SCAF4, SCAF8, SCAI, SCAND1, SCAND2P, SCAND3
SCAPER, SCMH1, SCML1, SCML2, SCML4, SCNM1, SCRT1, SCRT2, SCX, SDAD1, SDCBP, SDCBP2, SDE2, SEBOX, SEC13, SEC14L2, SECISBP2, SEH1L, SELENBP1, SEM1, SENP1, SENP2, SENP3, SENP5, SENP6, SEPTIN12, SERBP1, SERF1A, SERGEF, SERPINB10, SERTAD2, SERTAD3, SESN1, SET, SETBP1, SETD1B, SETD2, SETD3, SETD4, SETD5, SETD6, SETD7, SETDB1, SETDB2, SETMAR, SETSIP, SETX, SF1, SF3A1, SF3A2
SF3A3, SF3B1, SF3B2, SF3B3, SF3B4, SF3B5, SF3B6, SFMBT1, SFMBT2, SFN, SFR1, SFSWAP, SGF29, SGK1, SGK2, SGO1, SGO2, SGTA, SH2B1, SH3BGRL2, SH3BGRL3, SH3BP1, SH3BP4, SH3D19, SH3RF2, SHFL, SHLD2, SHMT2, SHOC2, SHOX, SHOX2, SHQ1, SIAH1, SIAH2, SIK1, SIM1, SIM2, SIMC1, SIN3A, SIN3B, SINHCAF, SIPA1, SIRT1, SIRT2, SIRT5, SIRT6, SIRT7, SIVA1, SIX1, SIX2
SIX3, SIX4, SIX5, SIX6, SKAP1, SKI, SKIC2, SKIC3, SKIC8, SKOR1, SKOR2, SKP2, SLBP, SLC2A4RG, SLC30A9, SLC39A11, SLC39A9, SLC4A1AP, SLC7A6OS, SLF1, SLF2, SLFN11, SLFN12, SLFN14, SLIRP, SLTM, SLU7, SLX1B, SLX4, SLX9, SMAD1, SMAD2, SMAD3, SMAD4, SMAD5, SMAD6, SMAD7, SMAD9, SMARCA1, SMARCA2, SMARCA4, SMARCA5, SMARCAD1, SMARCAL1, SMARCB1, SMARCC1, SMARCC2, SMARCD1, SMARCD2, SMARCD3
SMARCE1, SMC1A, SMC1B, SMC2, SMC3, SMC4, SMC5, SMC6, SMCR8, SMG1, SMG5, SMG6, SMG7, SMIM45, SMN1, SMNDC1, SMOX, SMTNL1, SMU1, SMUG1, SMURF2, SMYD1, SMYD2, SMYD3, SMYD4, SNAI1, SNAI2, SNAI3, SNAPC1, SNAPC2, SNAPC3, SNAPC4, SNAPC5, SNCA, SND1, SNF8, SNIP1, SNRK, SNRNP200, SNRNP25, SNRNP27, SNRNP35, SNRNP40, SNRNP48, SNRNP70, SNRPA, SNRPA1, SNRPB, SNRPB2, SNRPC
SNRPD1, SNRPD2, SNRPD3, SNRPE, SNRPF, SNRPG, SNRPGP15, SNRPN, SNTG1, SNU13, SNUPN, SNURF, SNW1, SNX20, SNX6, SOCS1, SOCS7, SOD1, SOHLH1, SOHLH2, SORBS1, SOX1, SOX10, SOX11, SOX12, SOX13, SOX14, SOX15, SOX17, SOX18, SOX2, SOX21, SOX3, SOX30, SOX4, SOX5, SOX6, SOX7, SOX8, SOX9, SP1, SP100, SP110, SP140, SP2, SP3, SP4, SP5, SP6, SP7
SP8, SP9, SPACA9, SPAG7, SPAG8, SPANXA1, SPANXB1, SPANXC, SPANXD, SPAST, SPATA2, SPATA24, SPATA33, SPATA4, SPATS2L, SPC24, SPC25, SPDEF, SPDL1, SPDYA, SPECC1, SPEG, SPEN, SPG11, SPHK1, SPHK2, SPI1, SPIB, SPIC, SPIDR, SPIN1, SPIN2A, SPIN2B, SPIN4, SPINDOC, SPMAP2, SPMIP5, SPMIP6, SPMIP9, SPO11, SPOCD1, SPOP, SPOPL, SPRED1, SPRTN, SPSB3, SPTY2D1, SPZ1, SQSTM1, SRA1
SRC, SRCAP, SREK1, SRF, SRGAP2, SRP19, SRP68, SRPK1, SRPK2, SRPK3, SRRM2, SRRM4, SRRT, SRSF11, SRSF12, SRSF2, SRSF3, SRSF5, SRSF6, SRSF7, SRSF8, SRSF9, SRSP, SRY, SS18, SS18L1, SSB, SSBP2, SSBP3, SSBP4, SSH3, SSNA1, SSRP1, SSU72, SSU72L1, SSU72L2, SSU72L3, SSU72L4, SSU72L5, SSU72L6, SSUH2, SSX2, SSX2IP, ST18, STAG1, STAG2, STAG3, STAG3L1, STAG3L2, STAG3L3
STAMBP, STAP1, STARD9, STAT1, STAT2, STAT3, STAT4, STAT5A, STAT5B, STAT6, STAU2, STEEP1, STH, STIP1, STK11, STK17A, STK17B, STK24, STK3, STK35, STK36, STK38, STK39, STK4, STK40, STN1, STOX1, STPG1, STPG4, STRA8, STRADA, STRADB, STRAP, STUB1, STX1B, STYX, SUB1, SUDS3, SUFU, SUGP1, SUGP2, SUGT1, SULT2B1, SUMO1, SUMO1P1, SUMO2, SUMO3, SUPT16H, SUPT20H, SUPT3H
SUPT4H1, SUPT5H, SUPT6H, SUPT7L, SUPV3L1, SURF6, SUV39H1, SUV39H2, SUZ12, SVEP1, SWAP70, SWI5, SWSAP1, SYCE1, SYCE2, SYCE3, SYCP1, SYCP2, SYCP2L, SYCP3, SYF2, SYMPK, SYNCRIP, SYNE1, SYNE2, SYNPO2, TACC1, TACC2, TADA1, TADA2A, TADA2B, TADA3, TAF1, TAF10, TAF11, TAF12, TAF13, TAF15, TAF1A, TAF1B, TAF1C, TAF1D, TAF1L, TAF2, TAF3, TAF4, TAF4B, TAF5, TAF5L, TAF6
TAF6L, TAF7, TAF7L, TAF8, TAF9, TAF9B, TAFA2, TAL1, TALDO1, TAOK2, TARBP2, TARDBP, TARS3, TASL, TASOR, TATDN1, TATDN2, TATDN3, TAX1BP3, TBC1D1, TBL1X, TBL1XR1, TBL1Y, TBL3, TBP, TBPL1, TBPL2, TBR1, TBRG1, TBX1, TBX10, TBX15, TBX18, TBX19, TBX2, TBX20, TBX21, TBX22, TBX3, TBX4, TBX5, TBX6, TBXT, TC2N, TCEA1, TCEA2, TCEA3, TCEAL1, TCEAL2, TCEAL3
TCEAL4, TCEAL5, TCEAL6, TCEAL7, TCEAL8, TCEAL9, TCEANC2, TCERG1, TCF12, TCF15, TCF19, TCF20, TCF21, TCF23, TCF24, TCF25, TCF3, TCF4, TCF7, TCF7L1, TCF7L2, TCFL5, TCIM, TCL1A, TCOF1, TCP10L, TDG, TDP1, TDP2, TDRD3, TDRD9, TDRP, TEAD1, TEAD2, TEAD3, TEAD4, TEF, TELO2, TEN1, TENM1, TENM4, TENT2, TENT4A, TENT4B, TENT5B, TENT5C, TEP1, TERF1, TERF2, TERF2IP
TERT, TESC, TESK2, TESMIN, TET1, TET2, TET3, TEX10, TEX15, TEX264, TEX55, TFAP2A, TFAP2B, TFAP2C, TFAP2D, TFAP2E, TFAP4, TFCP2, TFCP2L1, TFDP1, TFDP2, TFDP3, TFE3, TFEB, TFEC, TFIP11, TFPT, TGIF1, TGIF2, TGIF2LX, TGIF2LY, TGM2, TGS1, TH, THAP1, THAP11, THAP4, THAP5, THAP7, THEMIS, THEMIS2, THOC1, THOC2, THOC3, THOC5, THOC6, THOC7, THRA, THRAP3, THRB
THRSP, THUMPD2, THYN1, TIA1, TIAL1, TICRR, TIGAR, TIGD1, TIGD2, TIGD3, TIGD4, TIGD5, TIGD6, TIGD7, TIMELESS, TINF2, TIPARP, TIPIN, TJP2, TJP3, TLE1, TLE2, TLE3, TLE4, TLE5, TLE6, TLK1, TLK2, TLX1, TLX2, TLX3, TMA16, TMEM250, TMEM8B, TMF1, TMPO, TMUB1, TNFAIP1, TNFAIP3, TNFAIP8L2, TNIK, TNIP1, TNIP2, TNK2, TNKS, TNKS1BP1, TNKS2, TNNI3K, TNP1, TNP2
TNPO1, TNPO2, TOB1, TOE1, TONSL, TOP1, TOP2A, TOP2B, TOPBP1, TOPORS, TOR1AIP1, TOX, TOX2, TOX3, TOX4, TP53, TP53BP1, TP53BP2, TP53INP1, TP53INP2, TP53RK, TP53TG3E, TP53TG5, TP63, TP73, TPP2, TPPP, TPR, TPRKB, TPRN, TPRX1, TPRX2, TPRXL, TPX2, TRA2A, TRA2B, TRADD, TRAF4, TRAF6, TRAF7, TRAIP, TRAK1, TRAPPC12, TRAPPC2, TRAPPC2B, TRERF1, TREX1, TREX2, TRIB3, TRIM11
TRIM14, TRIM15, TRIM21, TRIM22, TRIM24, TRIM25, TRIM26, TRIM27, TRIM28, TRIM33, TRIM35, TRIM39, TRIM41, TRIM45, TRIM47, TRIM5, TRIM52, TRIM55, TRIM63, TRIM66, TRIM68, TRIM69, TRIM7, TRIM8, TRIOBP, TRIP12, TRIP4, TRIP6, TRMT1, TRMT10A, TRMT112, TRMT1L, TRMT5, TRMT6, TRMT61A, TRNAU1AP, TRNP1, TRNT1, TRPS1, TRRAP, TRUB1, TSC22D1, TSC22D3, TSC22D4, TSEN15, TSEN2, TSEN34, TSEN54, TSG101, TSHZ1
TSHZ2, TSHZ3, TSN, TSNAX, TSPY1, TSPY10, TSPY2, TSPY3, TSPY4, TSPY8, TSPY9, TSPYL1, TSPYL2, TSR1, TSSC4, TSSK6, TTBK2, TTC3, TTC4, TTC5, TTF1, TTF2, TTLL12, TTLL5, TTN, TUB, TUBD1, TULP3, TUT1, TUT4, TWIST1, TWIST2, TXK, TXN, TXNDC9, TXNIP, TXNL1, TXNL4A, TXNL4B, TXNRD1, TXNRD3, TYMS, U2AF1, U2AF1L4, U2AF2, U2SURP, UACA, UBA1, UBA2, UBA5
UBA52, UBA7, UBAP2, UBAP2L, UBASH3A, UBASH3B, UBB, UBC, UBD, UBE2B, UBE2E1, UBE2E3, UBE2I, UBE2L3, UBE2N, UBE2O, UBE2Q1, UBE2QL1, UBE2T, UBE2V1, UBE2W, UBE2Z, UBE3A, UBE4B, UBIAD1, UBL4A, UBL5, UBLCP1, UBN1, UBOX5, UBP1, UBQLN1, UBQLN2, UBQLN4, UBR2, UBR4, UBR5, UBTF, UBTFL1, UBTFL6, UBXN2A, UBXN2B, UBXN6, UBXN7, UCHL5, UCKL1, UFD1, UFL1, UFM1, UFSP2
UHMK1, UHRF1, UHRF2, UIMC1, UNC45A, UNCX, UNG, UNKL, UPF1, UPF3A, UPF3B, UPRT, URB1, URB2, URGCP, URI1, USB1, USF1, USF2, USF3, USH1G, USP1, USP10, USP11, USP12, USP15, USP16, USP17L1, USP17L10, USP17L11, USP17L12, USP17L13, USP17L15, USP17L17, USP17L18, USP17L19, USP17L2, USP17L20, USP17L21, USP17L22, USP17L23, USP17L24, USP17L3, USP17L4, USP17L5, USP17L6P, USP17L7, USP17L8, USP18, USP21
USP22, USP25, USP26, USP27X, USP28, USP3, USP36, USP37, USP38, USP39, USP4, USP44, USP45, USP48, USP49, USP5, USP50, USP7, USP8, USPL1, UTF1, UTP11, UTP14A, UTP14C, UTP15, UTP18, UTP20, UTP23, UTP25, UTP3, UTP4, UTP6, UTY, UXT, VAX1, VAX2, VBP1, VCP, VCPIP1, VDR, VEGFA, VENTX, VEZF1, VEZT, VGLL1, VGLL2, VGLL3, VGLL4, VHL, VIRMA
VPS25, VPS36, VPS37A, VPS72, VRK1, VRK2, VRK3, VRTN, VSX1, VSX2, VXN, WAC, WAPL, WAS, WASL, WBP11, WBP2, WBP4, WDFY3, WDHD1, WDR11, WDR12, WDR13, WDR18, WDR20, WDR26, WDR3, WDR33, WDR36, WDR37, WDR4, WDR43, WDR46, WDR48, WDR5, WDR55, WDR62, WDR74, WDR75, WDR77, WDR82, WDR83, WEE1, WEE2, WHR1, WIZ, WNK1, WRAP53, WRN, WRNIP1
WT1, WTAP, WTIP, WWC1, WWOX, WWP1, WWP2, WWTR1, XAB2, XAF1, XIAP, XPA, XPC, XPO1, XPO4, XPO5, XPO6, XPO7, XPOT, XRCC1, XRCC2, XRCC3, XRCC4, XRCC5, XRCC6, XRN2, XRRA1, YAE1, YAF2, YAP1, YARS1, YBEY, YBX1, YBX2, YBX3, YEATS2, YEATS4, YJU2, YJU2B, YLPM1, YPEL1, YPEL2, YPEL3, YPEL4, YPEL5, YTHDC1, YTHDF2, YWHAE, YY1AP1, YY2
ZBED1, ZBED2, ZBED4, ZBED6, ZBP1, ZBTB1, ZBTB10, ZBTB11, ZBTB12, ZBTB14, ZBTB16, ZBTB17, ZBTB18, ZBTB2, ZBTB20, ZBTB21, ZBTB22, ZBTB24, ZBTB25, ZBTB26, ZBTB3, ZBTB32, ZBTB33, ZBTB34, ZBTB37, ZBTB38, ZBTB39, ZBTB4, ZBTB40, ZBTB41, ZBTB42, ZBTB43, ZBTB44, ZBTB45, ZBTB46, ZBTB47, ZBTB48, ZBTB49, ZBTB5, ZBTB6, ZBTB7A, ZBTB7B, ZBTB8A, ZBTB8B, ZBTB9, ZC3H10, ZC3H11A, ZC3H12A, ZC3H13, ZC3H15
ZC3H18, ZC3H3, ZC3H7A, ZC3H7B, ZC3H8, ZC3HAV1, ZC3HC1, ZC4H2, ZCCHC17, ZCCHC4, ZCCHC7, ZCCHC8, ZCCHC9, ZCRB1, ZCWPW1, ZEB1, ZEB2, ZFAND2A, ZFAT, ZFC3H1, ZFHX2, ZFHX3, ZFHX4, ZFP1, ZFP14, ZFP2, ZFP28, ZFP3, ZFP30, ZFP36, ZFP36L1, ZFP36L2, ZFP37, ZFP41, ZFP42, ZFP57, ZFP62, ZFP64, ZFP69, ZFP69B, ZFP82, ZFP90, ZFP91, ZFP92, ZFPM1, ZFPM2, ZFR, ZFX, ZFY, ZGLP1
ZGPAT, ZGRF1, ZHX1, ZHX2, ZHX3, ZIC1, ZIC2, ZIC3, ZIC4, ZIC5, ZIK1, ZIM2, ZIM3, ZKSCAN1, ZKSCAN2, ZKSCAN3, ZKSCAN4, ZKSCAN5, ZKSCAN7, ZKSCAN8, ZMAT1, ZMAT2, ZMAT3, ZMAT4, ZMAT5, ZMIZ1, ZMIZ2, ZMYM1, ZMYM2, ZMYM3, ZMYM5, ZMYM6, ZMYND11, ZMYND15, ZMYND8, ZNF10, ZNF100, ZNF101, ZNF106, ZNF107, ZNF112, ZNF114, ZNF117, ZNF12, ZNF121, ZNF124, ZNF131, ZNF132, ZNF133, ZNF134
ZNF135, ZNF136, ZNF137P, ZNF138, ZNF14, ZNF140, ZNF141, ZNF142, ZNF143, ZNF146, ZNF148, ZNF154, ZNF155, ZNF157, ZNF16, ZNF160, ZNF165, ZNF169, ZNF17, ZNF174, ZNF175, ZNF177, ZNF18, ZNF180, ZNF181, ZNF182, ZNF184, ZNF189, ZNF19, ZNF195, ZNF197, ZNF2, ZNF20, ZNF200, ZNF202, ZNF205, ZNF207, ZNF208, ZNF211, ZNF212, ZNF213, ZNF214, ZNF215, ZNF217, ZNF219, ZNF22, ZNF221, ZNF222, ZNF223, ZNF224
ZNF225, ZNF226, ZNF227, ZNF229, ZNF23, ZNF230, ZNF232, ZNF233, ZNF234, ZNF235, ZNF236, ZNF239, ZNF24, ZNF248, ZNF25, ZNF250, ZNF251, ZNF253, ZNF254, ZNF256, ZNF257, ZNF26, ZNF260, ZNF263, ZNF264, ZNF266, ZNF267, ZNF268, ZNF273, ZNF274, ZNF275, ZNF276, ZNF277, ZNF28, ZNF280A, ZNF280B, ZNF280C, ZNF280D, ZNF281, ZNF282, ZNF283, ZNF284, ZNF285, ZNF286A, ZNF286B, ZNF287, ZNF292, ZNF296, ZNF3, ZNF30
ZNF300, ZNF302, ZNF304, ZNF311, ZNF316, ZNF317, ZNF318, ZNF319, ZNF32, ZNF320, ZNF322, ZNF324, ZNF324B, ZNF329, ZNF330, ZNF331, ZNF333, ZNF334, ZNF335, ZNF337, ZNF33A, ZNF33B, ZNF34, ZNF341, ZNF343, ZNF345, ZNF346, ZNF347, ZNF35, ZNF350, ZNF354A, ZNF354B, ZNF354C, ZNF355P, ZNF358, ZNF362, ZNF366, ZNF367, ZNF37A, ZNF382, ZNF383, ZNF384, ZNF385A, ZNF385B, ZNF385C, ZNF385D, ZNF391, ZNF394, ZNF395, ZNF396
ZNF397, ZNF398, ZNF404, ZNF407, ZNF408, ZNF41, ZNF410, ZNF414, ZNF415, ZNF416, ZNF417, ZNF418, ZNF419, ZNF420, ZNF423, ZNF425, ZNF426, ZNF429, ZNF43, ZNF430, ZNF431, ZNF432, ZNF433, ZNF436, ZNF438, ZNF439, ZNF44, ZNF440, ZNF441, ZNF442, ZNF443, ZNF444, ZNF445, ZNF446, ZNF449, ZNF45, ZNF451, ZNF454, ZNF460, ZNF461, ZNF462, ZNF467, ZNF468, ZNF469, ZNF470, ZNF471, ZNF473, ZNF479, ZNF48, ZNF480
ZNF483, ZNF484, ZNF485, ZNF486, ZNF487, ZNF488, ZNF490, ZNF491, ZNF492, ZNF493, ZNF496, ZNF497, ZNF500, ZNF501, ZNF502, ZNF503, ZNF506, ZNF507, ZNF510, ZNF511, ZNF512, ZNF512B, ZNF513, ZNF514, ZNF516, ZNF517, ZNF518A, ZNF518B, ZNF519, ZNF521, ZNF524, ZNF525, ZNF526, ZNF527, ZNF528, ZNF529, ZNF530, ZNF532, ZNF534, ZNF536, ZNF540, ZNF541, ZNF542P, ZNF543, ZNF544, ZNF546, ZNF547, ZNF548, ZNF549, ZNF550
ZNF551, ZNF552, ZNF554, ZNF555, ZNF556, ZNF557, ZNF558, ZNF559, ZNF560, ZNF561, ZNF562, ZNF563, ZNF564, ZNF565, ZNF566, ZNF567, ZNF568, ZNF569, ZNF57, ZNF570, ZNF571, ZNF572, ZNF573, ZNF574, ZNF575, ZNF576, ZNF577, ZNF578, ZNF579, ZNF580, ZNF581, ZNF582, ZNF583, ZNF584, ZNF585A, ZNF585B, ZNF586, ZNF587, ZNF587B, ZNF589, ZNF592, ZNF593, ZNF594, ZNF595, ZNF596, ZNF597, ZNF599, ZNF600, ZNF605, ZNF606
ZNF607, ZNF609, ZNF610, ZNF611, ZNF613, ZNF614, ZNF615, ZNF616, ZNF618, ZNF619, ZNF620, ZNF621, ZNF622, ZNF623, ZNF624, ZNF625, ZNF626, ZNF627, ZNF628, ZNF629, ZNF630, ZNF639, ZNF641, ZNF644, ZNF646, ZNF648, ZNF649, ZNF652, ZNF653, ZNF654, ZNF655, ZNF658, ZNF658B, ZNF66, ZNF660, ZNF662, ZNF664, ZNF665, ZNF667, ZNF668, ZNF669, ZNF670, ZNF671, ZNF672, ZNF674, ZNF675, ZNF676, ZNF677, ZNF678, ZNF679
ZNF680, ZNF681, ZNF682, ZNF683, ZNF684, ZNF687, ZNF688, ZNF689, ZNF69, ZNF691, ZNF692, ZNF695, ZNF696, ZNF697, ZNF699, ZNF7, ZNF70, ZNF700, ZNF701, ZNF702P, ZNF703, ZNF704, ZNF705A, ZNF705B, ZNF705D, ZNF705EP, ZNF705G, ZNF706, ZNF707, ZNF708, ZNF709, ZNF71, ZNF710, ZNF711, ZNF713, ZNF714, ZNF716, ZNF717, ZNF718, ZNF721, ZNF722, ZNF723, ZNF724, ZNF726, ZNF727, ZNF729, ZNF730, ZNF732, ZNF735, ZNF736
ZNF737, ZNF738, ZNF74, ZNF740, ZNF746, ZNF749, ZNF750, ZNF75A, ZNF75CP, ZNF75D, ZNF76, ZNF761, ZNF763, ZNF764, ZNF765, ZNF766, ZNF768, ZNF77, ZNF770, ZNF771, ZNF772, ZNF773, ZNF774, ZNF775, ZNF776, ZNF777, ZNF778, ZNF780A, ZNF780B, ZNF781, ZNF782, ZNF783, ZNF784, ZNF785, ZNF786, ZNF787, ZNF789, ZNF79, ZNF790, ZNF791, ZNF792, ZNF793, ZNF799, ZNF8, ZNF80, ZNF800, ZNF805, ZNF808, ZNF81, ZNF813
ZNF816, ZNF818P, ZNF821, ZNF823, ZNF826P, ZNF827, ZNF829, ZNF83, ZNF830, ZNF835, ZNF836, ZNF837, ZNF84, ZNF840P, ZNF841, ZNF844, ZNF845, ZNF846, ZNF85, ZNF850, ZNF852, ZNF860, ZNF862, ZNF865, ZNF875, ZNF876P, ZNF878, ZNF879, ZNF883, ZNF888, ZNF891, ZNF892, ZNF90, ZNF91, ZNF92, ZNF93, ZNF98, ZNF99, ZNG1A, ZNG1B, ZNG1C, ZNG1E, ZNG1F, ZNHIT1, ZNHIT3, ZPR1, ZRANB1, ZRANB2, ZRANB3, ZRSR2
ZRSR2P1, ZSCAN1, ZSCAN10, ZSCAN12, ZSCAN16, ZSCAN18, ZSCAN2, ZSCAN20, ZSCAN21, ZSCAN22, ZSCAN23, ZSCAN25, ZSCAN26, ZSCAN29, ZSCAN30, ZSCAN31, ZSCAN32, ZSCAN4, ZSCAN5A, ZSCAN5B, ZSCAN5C, ZSCAN5DP, ZSCAN9, ZSWIM7, ZUP1, ZWINT, ZXDA, ZXDB, ZXDC, ZYX, ZZZ3

Category: Nucleus (part 2 of 2)